GRIA4 (glutamate receptor, ionotrophic, AMPA 4)
Signalling relations curated in SPIKE. Organism: Homo sapiens.

- Interacts with: CAMK2A [PMID 10366608]; PRKACA [PMID 10366608]; PRKCG (IP) [PMID 16713569]